Fusaric Acid
Rattus norvegicus, Comparative Toxicogenomics Database, MeSH D005669

Fusaric Acid results in decreased expression of protein:
- Ache, Bdnf, Casp3 (PMID 31150628)

Fusaric Acid results in decreased activity of protein:
- Dbh (PMID 2724147)

Interactions in context:
- Glycyrrhizic Acid inhibits the reaction [Fusaric Acid results in decreased expression of ACHE protein] (PMID 31150628)
- Glycyrrhizic Acid inhibits the reaction [Fusaric Acid results in decreased expression of BDNF protein] (PMID 31150628)
- Glycyrrhizic Acid inhibits the reaction [Fusaric Acid results in decreased expression of CASP3 protein] (PMID 31150628)

Effects on cell and tissue processes:
- Fusaric Acid results in decreased ATP biosynthetic process, in Brain, Hippocampus (PMID 31150628)
- Fusaric Acid results in increased cellular response to DNA damage stimulus, in Brain, Hippocampus (PMID 31150628)
- Glycyrrhizic Acid inhibits the reaction [Fusaric Acid results in increased cellular response to DNA damage stimulus], in Brain, Hippocampus (PMID 31150628)
- Fusaric Acid results in increased dopamine biosynthetic process, in Brain, Hippocampus (PMID 31150628)
- Glycyrrhizic Acid inhibits the reaction [Fusaric Acid results in increased dopamine biosynthetic process], in Brain, Hippocampus (PMID 31150628)
- Fusaric Acid results in increased gamma-aminobutyric acid biosynthetic process, in Brain, Hippocampus (PMID 31150628)
- Glycyrrhizic Acid inhibits the reaction [Fusaric Acid results in increased gamma-aminobutyric acid biosynthetic process], in Brain, Hippocampus (PMID 31150628)
- Fusaric Acid results in increased histamine biosynthetic process, in Brain, Hippocampus (PMID 31150628)
- Glycyrrhizic Acid inhibits the reaction [Fusaric Acid results in increased histamine biosynthetic process], in Brain, Hippocampus (PMID 31150628)
- Fusaric Acid results in increased lipid catabolic process, in Brain, Hippocampus (PMID 31150628)
- Glycyrrhizic Acid inhibits the reaction [Fusaric Acid results in increased lipid catabolic process], in Brain, Hippocampus (PMID 31150628)
- Fusaric Acid results in increased locomotion involved in locomotory behavior (PMID 31150628)
- Glycyrrhizic Acid inhibits the reaction [Fusaric Acid results in increased locomotion involved in locomotory behavior] (PMID 31150628)
- Fusaric Acid results in increased nitric oxide biosynthetic process, in Brain, Hippocampus (PMID 31150628)
- Glycyrrhizic Acid inhibits the reaction [Fusaric Acid results in increased nitric-oxide synthase activity], in Brain, Hippocampus (PMID 31150628)
- Fusaric Acid results in decreased norepinephrine biosynthetic process, in Brain, Hippocampus (PMID 31150628)
- Fusaric Acid results in decreased serotonin biosynthetic process, in Brain, Hippocampus (PMID 31150628)
- [Fusaric Acid results in decreased serotonin biosynthetic process] which results in increased abundance of Hydroxyindoleacetic Acid, in Brain, Hippocampus (PMID 31150628)
- Glycyrrhizic Acid inhibits the reaction [Fusaric Acid results in decreased serotonin biosynthetic process], in Brain, Hippocampus (PMID 31150628)
- Glycyrrhizic Acid inhibits the reaction [[Fusaric Acid results in decreased serotonin biosynthetic process] which results in increased abundance of Hydroxyindoleacetic Acid], in Brain, Hippocampus (PMID 31150628)
- Fusaric Acid results in decreased superoxide dismutase activity, in Brain, Hippocampus (PMID 31150628)
- Glycyrrhizic Acid inhibits the reaction [Fusaric Acid results in decreased superoxide dismutase activity], in Brain, Hippocampus (PMID 31150628)
